A mathematical model

Component membrane
  values: V = -90.2 millivolt, R = 8314 millijoule per mole kelvin, T = 310 kelvin, F = 96845 coulomb per mole, Cm = 153.4 picoF
  d(V)/dtime = (-(i_stim + i_Na + i_Ca + i_to + i_K + i_K1 + i_b_Na + i_b_Ca + i_NaCa + i_NaK)) / Cm
Component sodium_current
  values: g_Na = 16 nanoS per picoF
  i_Na = g_Na * m^3 * v^2 * (V - E_Na)
  E_Na = R * T / F * ln(Na_e / Na_i)
Component sodium_current_m_gate
  values: m = 0.0016203
  d(m)/dtime = alpha_m * (1 - m) - beta_m * m
  alpha_m = 0.32 * (V + 47.13) / (1 - exp((-0.1) * (V + 47.13)))
  beta_m = 0.08 * exp((-V) / 11)
Component sodium_current_v_gate
  values: v = 0.994404
  d(v)/dtime = (v_infinity - v) / tau_v
  v_infinity = 0.5 * (1 - tanh(7.74 + V * 0.12))
  tau_v = 0.25 + 2.24 * (1 - tanh(7.74 + V * 0.12)) / (1 - tanh(0.07 * (V + 92.4)))
Component calcium_current
  values: g_Ca = 0.064 nanoS per picoF
  i_Ca = g_Ca * d_infinity * f * f_Ca * (V - E_Ca)
  E_Ca = R * T / (2 * F) * ln(Ca_e / Ca_i)
Component calcium_current_d_gate
  d_infinity = alpha_d / (alpha_d + beta_d)
  alpha_d = 14.98 * exp((-0.5) * ((V - 22.36) / 16.68)^2) / (16.68 * sqrt(2 * pi))
  beta_d = 0.1471 - 5.3 * exp((-0.5) * ((V - 6.27) / 14.93)^2) / (14.93 * sqrt(2 * pi))
Component calcium_current_f_gate
  values: f = 1
  d(f)/dtime = alpha_f * (1 - f) - beta_f * f
  alpha_f = 0.00687 / (1 + exp((-(6.1546 - V)) / 6.12))
  beta_f = (0.069 * exp((-11) * (V + 9.825)) + 0.011) / (1 + exp((-0.278) * (V + 9.825))) + 0.000575
Component calcium_current_f_Ca_gate
  f_Ca = 1 / (1 + Ca_i / 0.0006)
Component transient_outward_current
  values: g_to = 0.4 nanoS per picoF
  i_to = g_to * r_infinity * to * (V - E_to)
  E_to = R * T / F * ln((0.043 * Na_e + K_e) / (0.043 * Na_i + K_i))
Component transient_outward_current_r_gate
  r_infinity = alpha_r / (alpha_r + beta_r)
  alpha_r = 0.5266 * exp((-0.0166) * (V - 42.2912)) / (1 + exp((-0.0943) * (V - 42.2912)))
  beta_r = (5.186e-05 * V + 0.5149 * exp((-0.1344) * (V - 5.0027))) / (1 + exp((-0.1348) * (V - 5.186e-05)))
Component transient_outward_current_to_gate
  values: to = 0, V_shift = 0 millivolt, p = 1
  d(to)/dtime = alpha_to * (1 - to) - beta_to * to
  alpha_to = (5.612e-05 * V + 0.0721 * exp((-0.173) * (V + 34.2531))) / (1 + exp((-0.1732) * (V + 34.2531)))
  beta_to = (0.0001215 * V + 0.0767 * exp((-1.66e-09) * (V + 34.0235))) / (1 + exp((-0.1604) * (V + 34.0235)))
  tau_to = 1 / (p * alpha_to * V + p * beta_to * V)
  to_infinity = alpha_to * (V - V_shift) / (alpha_to * (V - V_shift) + beta_to * (V - V_shift))
Component delayed_rectifier_potassium_current
  values: g_K = 0.019 nanoS per picoF
  i_K = g_K * X^2 * (V - E_K)
  E_K = R * T / F * ln(K_e / K_i)
Component delayed_rectifier_potassium_current_X_gate
  values: X = 0.000928836
  d(X)/dtime = (X_infinity - X) / tau_X
  X_infinity = 0.988 / (1 + exp(-0.861 - V * 0.062))
  tau_X = 240 * exp((-(25.5 + V)^2) / 156) + 182 * (1 + tanh(0.154 + 0.0116 * V)) + tau_X_a
  tau_X_a = 40 * (1 - tanh(160 + 2 * V))
Component inward_rectifier_potassium_current
  values: g_K1 = 3.9 nanoS per picoF
  i_K1 = g_K1 * K1_infinity * (V - E_K)
Component inward_rectifier_potassium_current_K1_gate
  K1_infinity = alpha_K1 / (alpha_K1 + beta_K1)
  alpha_K1 = 0.1 / (1 + exp(0.06 * (V - (E_K + 200))))
  beta_K1 = (3 * exp(0.0002 * (V + 100 + -E_K)) + exp(0.1 * (V - (10 + E_K)))) / (1 + exp((-0.5) * (V - E_K)))
Component calcium_background_current
  values: g_b_Ca = 0.00085 nanoS per picoF
  i_b_Ca = g_b_Ca * (V - E_Ca)
Component sodium_background_current
  values: g_b_Na = 0.001 nanoS per picoF
  i_b_Na = g_b_Na * (V - E_Na)
Component sodium_potassium_pump
  values: g_NaK = 1.3 nanoS per picoF
  i_NaK = g_NaK * f_NaK * f_NaK_a
  f_NaK = 1 / (1 + 0.1245 * exp((-0.0037) * V) + 0.0365 * sigma * exp((-0.037) * V))
  f_NaK_a = 1 / (1 + (10 / Na_i)^1.5) * K_e / (K_e + 1.5)
  sigma = 0.1428 * (exp(Na_e / 67.3) - 1)
Component sodium_calcium_pump
  values: g_NaCa = 1000 nanoS per picoF
  i_NaCa = g_NaCa * f_NaCa
  f_NaCa = (87.5^3 + Na_e^3)^(-1) * (1.38 + Ca_e)^(-1) * (1 + 0.1 * exp((-0.024) * V))^(-1) * (Na_i^3 * Ca_e * exp(0.013 * V) - Na_e^3 * Ca_i * exp((-0.024) * V))
Component ionic_concentrations
  values: Na_i = 10 millimolar, Na_e = 138 millimolar, Ca_i = 0.0004 millimolar, Ca_e = 2 millimolar, K_i = 140 millimolar, K_e = 4 millimolar
Component stimulus_protocol
  values: IstimStart = 10 millisecond, IstimEnd = 5e+07 millisecond, IstimAmplitude = 0.5 picoA per picoF, IstimPeriod = 1000 millisecond, IstimPulseDuration = 1 millisecond
  i_stim = {IstimAmplitude if time >= IstimStart and time <= IstimEnd and time - IstimStart - floor((time - IstimStart) / IstimPeriod) * IstimPeriod <= IstimPulseDuration; otherwise 0}

This is A Computationally Efficient Electrophysiological Model of Human Ventricular Cells (CellML model, repository Chaste/cellml).

Publication: PMID 12003840

This model contains partial differentials and as such can not currently be solved by existing CellML tools.
ValidateCellML detects numerous unit inconsistencies within this model but otherwise verifies it as valid CellML.
Mathematical modelling of cells began over 50 years ago with the work of Hodgkin and Huxley (for the CellML version of the model, see The Hodgkin-Huxley Squid Axon Model, 1952). The first model of cardiac tissue was developed by Noble in 1962 (see Noble Purkinje Fibre Model, 1962), and contained only four variables. During the following years, improvements in both experimental and computational methods lead to the development of successively more accurate models, for example the Luo-Rudy Ventricular Model II (dynamic), 1994, and the Noble Ventricular Cell Model, 1998. Recently, comprehensive models have been published which are cell type specific, for example: Nygren et al., 1998; and Courtemanche et al., 1998 have developed models of atrial cells, while others have produced models of the sinoatrial node: Demir et al., 1999; Zhang et al., 2000; and Boyett et al., 2001, or ventricular myocytes: Puglisi-Bers, 2001 and Pandit et al., 2001.
In 1998, Priebe and Beuckelmann published a model of a single human ventricular cell. This was based mainly on the Luo-Rudy II model for a guinea-pig ventricular myocyte, however, five currents (IKr , IKs , ICa , Ito and IK1 ) were based on experimental data obtained from human myocytes. The remaining currents from the original LR model were scaled to fit human cell data. Priebe and Beuckelmann used their model to compare the electrophysiological properties of healthy and failing ventricular myocytes. The model was accurate, but its complexity and large number of variables make it computationally inefficient. In addition, as a second-generation model, made up of ordinary differential equations describing the time dependence of membrane potential, gating variables and ion concentrations, the PB model was unstable.
Often it is not necessary to model the ionic currents of a cell with the accuracy and complexity inherent in the biophysically based models. With a view to investigating phenomena on a larger spatial and temporal scale, several ionic current models have been developed that do not seek to model subcellular processes but only to provide an action potential at a minimal computational cost. Such models include The FitzHugh-Nagumo Model, 1961. However, this approach does not reproduce the shape of action potential, which is important in electrocardiography studies. Neither does it allow the analysis of the effects of individual ionic currents on cardiac activation.
In 2002, Bernus et al. published a mathematical model of human ventricular cells, which was somewhere in between the complex PB and the simple FN models. Their new model was simpler, 4.9 times faster, and more stable than the original PB model on which it was based, yet it was sufficiently complex to retain the shape of the action potential at various frequencies, and also the restitution properties of the human ventricular tissue. This was achieved by reducing the original PB model to a six-variable model (see below). Major ionic currents were retained, but some single cell properties that do not have a large influence on the properties of the tissue were discarded. Model simulations were able to reproduce the properties of epicardial, endocardial and M cells by modifying selected ionic currents (this raw CellML model is specific to the epicardial cells). In addition, at the tissue level, Bernus et al. were able to simulate spiral wave behaviour in a 2-D sheet of human ventricular tissue. Simulation results were supported by their agreement with experimental data.
The complete original paper reference is cited below:
A computationally efficient electrophysiological model of human ventricular cells, O. Bernus, R. Wilders, C. W. Zemlin, H. Verschelde, and A. V. Panfilov, 2002, American Journal of Physiology , 282, H2296-H2308. PubMed ID: 12003840